LOC616969 protein (gene LOC616969, UniProt A6QP67, BMDBP02356)

Organism: Bos taurus
Type: enzyme
General function: Involved in protein binding

Associated metabolites
Zinc